3'-hydroxy-genistein
Homo sapiens, Comparative Toxicogenomics Database, MeSH C482258

Interactions in context:
- CYP1A2 protein results in increased chemical synthesis of 3'-hydroxy-genistein (PMID 12814970)
- CYP2E1 protein results in increased chemical synthesis of 3'-hydroxy-genistein (PMID 12814970)
